Drug: Tylosin (USP/INN)
KEGG drug D02490
Also called: TS; Tylan (TN)

## Properties
  Formula: C46H77NO17
  Exact mass: 915.5192
  Mol weight: 916.10
  Type: PK
  Source: Streptomyces fradiae
  Sequence: 0 Mtk  1 Mtd  2 Mtd  3 Man  4 Mte  5 Etk  6 Mtk  7 Man

## Efficacy
  Antibacterial (veterinary), Protein biosynthesis inhibitor

## Targets
  50S ribosomal subunit

## Pathways of the targets
  Ribosome (ko03010)

## Interactions
  Biosynthesis
  map00522  Biosynthesis of 12-, 14- and 16-membered macrolides

## Class
  Antibacterial
  DG01551  Macrolide antibiotic
  DG01876  16-Membered ring macrolide antibiotic

## Classification
  Drug groups > Antibacterial > DG01551  Macrolide antibiotic > DG01876  16-Membered ring macrolide antibiotic > DG01436  Tylosin
  Antimicrobials > Antibacterials > Protein biosynthesis inhibitor > Macrolide

## Comment
  Same as: C01457
  Chemical structure group: DG01436

## Cross-references
  CAS: 1401-69-0
  PubChem: 7849535
  PDB-CCD: TYK[PDBj]
  LigandBox: D02490
  NIKKAJI: J58.426F
